Curated chemical-gene interactions, Comparative Toxicogenomics Database
Organism: Caenorhabditis elegans

The compound results in increased expression of mRNA:
- daf-16, jnk-1 (PMID 26141518)

The compound affects the localization of protein:
- daf-16 (PMID 26141518)

Interactions in context:
- the compound inhibits the reaction [juglone results in increased expression of HSP-16.2 protein] (PMID 26141518)

Effects on cell and tissue processes:
- the compound results in decreased aging, in Torso (PMID 26141518)
- DAF-16 protein promotes the reaction [the compound results in decreased aging], in Torso (PMID 26141518)
- the compound results in increased positive regulation of cellular response to oxidative stress, in Torso (PMID 26141518)
- the compound affects reactive oxygen species metabolic process, in Torso (PMID 26141518)

Compound: arctigenin (MeSH C071942)
